Relations of Homo sapiens ELMO1 in Comparative Toxicogenomics Database, through Pathway Commons
Gene-to-gene relations here were derived automatically, often by joining two papers through a shared chemical. They need not mean that one gene acts on the other.

ELMO1 changes the state of PTK2 [PMID 25586182].
ELMO1 has its expression controlled by NOG [PMID 27188386].
ELMO1 is affected by 2,2',4,4'-Tetrabromodiphenyl ether [PMID 31675489]; 2,3,7,8-tetrachlorodibenzodioxine [PMID 20106945, 32109520, 34747641]; 2,4,6-tribromophenol [PMID 31675489]; 3,3',5,5'-tetrabromobisphenol A [PMID 31675489]; Aflatoxin B2 alpha [PMID 30157460]; Arsenic Trioxide [PMID 20458559]; CGP 52608 [PMID 28238834]; N(alpha)-methyl-L-tryptophan [PMID 31054353]; O-methyleugenol [PMID 32234424]; aflatoxin B1 [PMID 20106945, 22100608, 27153756, 30157460]; all-trans-retinoic acid [PMID 20530235, 23724009, 33167477]; arsenite(3-) [PMID 23974009]; atrazine [PMID 22378314]; benzo[a]pyrene [PMID 20064835, 27901495, 30157460, 32234424]; bis(2-ethylhexyl) phthalate [PMID 31163220]; bisphenol A [PMID 31601247]; bisphenol F [PMID 31601247]; butanal [PMID 26079696]; cisplatin [PMID 27594783]; cobalt dichloride [PMID 19320972]; cyclosporin A [PMID 20106945]; decabromodiphenyl ether [PMID 31675489]; dorsomorphin [PMID 27188386]; ethyl methanesulfonate [PMID 23649840]; fragrance [PMID 24768652].
ELMO1 is affected by fulvestrant [PMID 31601247]; methyl methanesulfonate [PMID 23649840]; paracetamol [PMID 21420995, 29067470]; perfluorononanoic acid [PMID 32588087]; perfluorooctane-1-sulfonic acid [PMID 32588087]; phenylmercury acetate [PMID 26272509, 27188386]; pinostrobin [PMID 37777166]; silicon dioxide [PMID 25895662]; sodium arsenite [PMID 28589171]; sunitinib [PMID 31533062]; thimerosal [PMID 27188386]; valproic acid [PMID 23179753, 28001369, 29154799]; vorinostat [PMID 27188386].
ELMO1 is in a complex with RORA.